Curated chemical-gene interactions, Comparative Toxicogenomics Database
Organism: Mus musculus

The compound results in increased secretion of protein:
- Il2 (PMID 22075093)

Interactions in context:
- the compound promotes the reaction [N-t-butyl-n'-tetradecyl-3-tetradecylaminopropionamidine results in increased expression of and results in increased secretion of CASP1 protein modified form] (PMID 22075093)
- the compound inhibits the reaction [K-12 lipopolysaccharide results in increased secretion of CXCL10 protein] (PMID 17404311)
- MYD88 protein affects the reaction [the compound inhibits the reaction [K-12 lipopolysaccharide results in increased secretion of CXCL10 protein]] (PMID 17404311)
- [the compound co-treated with N-t-butyl-n'-tetradecyl-3-tetradecylaminopropionamidine] results in increased secretion of IL1B protein (PMID 22075093)
- IL1R1 protein affects the reaction [[Lipopolysaccharides co-treated with the compound] results in increased cleavage of and results in increased secretion of IL1B protein] (PMID 18604214)
- [K-12 lipopolysaccharide co-treated with the compound] results in increased secretion of IL1B protein modified form (PMID 17404311)
- [Lipopolysaccharides co-treated with the compound] results in increased cleavage of and results in increased secretion of IL1B protein (PMID 18604214)
- MYD88 protein affects the reaction [[K-12 lipopolysaccharide co-treated with the compound] results in increased secretion of IL1B protein modified form] (PMID 17404311)
- NLRP3 protein affects the reaction [[Lipopolysaccharides co-treated with the compound] results in increased cleavage of and results in increased secretion of IL1B protein] (PMID 18604214)
- PYCARD protein affects the reaction [[Lipopolysaccharides co-treated with the compound] results in increased cleavage of and results in increased secretion of IL1B protein] (PMID 18604214)
- N-t-butyl-n'-tetradecyl-3-tetradecylaminopropionamidine promotes the reaction [the compound results in increased secretion of IL2 protein] (PMID 22075093)
- TLR4 protein affects the reaction [the compound results in increased secretion of IL2 protein] (PMID 22075093)
- TLR4 protein affects the reaction [N-t-butyl-n'-tetradecyl-3-tetradecylaminopropionamidine promotes the reaction [the compound results in increased secretion of IL2 protein]] (PMID 22075093)
- [K-12 lipopolysaccharide co-treated with the compound] results in increased secretion of IL6 protein (PMID 17404311)
- MYD88 protein affects the reaction [[K-12 lipopolysaccharide co-treated with the compound] results in increased secretion of IL6 protein] (PMID 17404311)
- TLR4 protein affects the susceptibility to the compound (PMID 22075093)
- TLR4 protein affects the susceptibility to [N-t-butyl-n'-tetradecyl-3-tetradecylaminopropionamidine co-treated with the compound] (PMID 22075093)

Compound: Alum Compounds (MeSH D000534)
